Snake Venoms
Rattus norvegicus, Comparative Toxicogenomics Database, MeSH D012910

Snake Venoms results in decreased activity of protein:
- Cat (PMID 24888330)

Effects on cell and tissue processes:
- 4-bromophenacyl bromide inhibits the reaction [Snake Venoms results in increased muscle contraction], in Heart Atria (PMID 24973630)
- Snake Venoms results in increased muscle contraction, in Heart Atria (PMID 24973630)
- Snake Venoms results in decreased superoxide dismutase activity, in Liver (PMID 24888330)
- Snake Venoms results in decreased superoxide dismutase activity, in Kidney (PMID 24888330)
